# outer membrane usher protein PapC
KEGG ortholog K12518
Symbol: papC

## Functional classification
- KEGG Orthology (KO) > Brite Hierarchies > Protein families: signaling and cellular processes > Secretion system
- Secretion system > Chaperone-usher system > P pilus assembly protein

## Cross-references
- COG: COG3188

## References
- Remaut H et al. Fiber formation across the bacterial outer membrane by the chaperone/usher pathway. Cell 133:640-52 (2008) doi:10.1016/j.cell.2008.03.033
